EC 1.19.1.1: flavodoxin-NADP+ reductase (BRENDA)
Reaction: reduced flavodoxin + NADP+ = oxidized flavodoxin + NADPH + H+
Class: Oxidoreductases > Acting on reduced flavodoxin as donor > With NAD+ or NADP+ as acceptor
Synonyms: Bc_0385, ferredoxin (flavodoxin):NADP+ oxidoreductase, ferredoxin/flavodoxin-NADP(H) oxidoreductase, FLDR, FNR, FPR, PETH, YumC

Wan, J.T.; Jarrett, J.T. Electron acceptor specificity of ferredoxin (flavodoxin):NADP+ oxidoreductase from Escherichia coli (2002), Arch. Biochem. Biophys., 406, 116-126.
Organisms: Escherichia coli
Protein: fpr (P28861) (enzyme catalyzes reactions of both EC 1.18.1.2 and EC 1.19.1.1)
Natural substrates and products: FMNH2 + NADP+ -> FMN + NADPH + H+; the enzyme reduces flavodoxin I, flavodoxin II and ferredoxin, ferredoxin being the kinetically and thermodynamically preferred partner, i.e. reaction of EC 1.18.2.1. Flavodoxin I and flavodoxin II behave similarly with respect to FNR, with affinities about 4- to 7fold weaker and reduction rates that are 10- to 100fold slower than those for ferredoxin. Flavodoxin I and flavodoxin II can obtain electrons from reduced Fd at rates that are comparable to those obtained with reduced FNR; reduced flavodoxin I + NADP+ -> oxidized flavodoxin I + NADPH + H+; reduced flavodoxin II + NADP+ -> oxidized flavodoxin II + NADPH + H+
Cofactors: NADP+
KM: 0.004 mM for reduced flavodoxin II (pH 8.0, 25°C); 0.0076 mM for reduced flavodoxin I (pH 8.0, 25°C)
kcat: 0.0039 s-1 for reduced flavodoxin II (pH 8.0, 25°C); 0.0042 s-1 for reduced flavodoxin I (pH 8.0, 25°C)
kcat/KM: 550 mM-1 s-1 for reduced flavodoxin I (pH 8.0, 25°C); 980 mM-1 s-1 for reduced flavodoxin II (pH 8.0, 25°C); 19000 mM-1 s-1 for FMNH2 (pH 8.0, 25°C)
Names used: ferredoxin (flavodoxin):NADP+ oxidoreductase

Nogues, I.; Tejero, J.; Hurley, J.K.; Paladini, D.; Frago, S.; Tollin, G.; Mayhew, S.G.; Gomez-Moreno, C.; Ceccarelli, E.A.; Carrillo, N.; Medina, M. Role of the C-terminal tyrosine of ferredoxin-nicotinamide adenine dinucleotide phosphate reductase in the electron transfer processes with its protein partners ferredoxin and flavodoxin (2004), Biochemistry, 43, 6127-6137.
Organisms: Nostoc sp., Nostoc sp. ATCC 29151, Pisum sativum
Protein: petH (P21890) (enzyme catalyzes reactions of both EC 1.18.1.2 and EC 1.19.1.1) [Nostoc sp., Nostoc sp. ATCC 29151]; PETH (P10933) (enzyme catalyzes reactions of both EC 1.18.1.2 and EC 1.19.1.1) [Pisum sativum]
Substrates and products: reduced flavodoxin + NADP+ -> oxidized flavodoxin + NADPH + H+ [Pisum sativum, Nostoc sp., Nostoc sp. ATCC 29151]
KM: 0.0167 mM for reduced flavodoxin (wild-type, pH 8.0, 25°C) [Pisum sativum]; 0.017 mM for reduced flavodoxin (mutant Y308W, pH 8.0, 25°C) [Pisum sativum]; 0.02 mM for reduced flavodoxin (mutant Y308F, pH 8.0, 25°C) [Pisum sativum]; 0.033 mM for reduced flavodoxin (wild-type, pH 8.0, 25°C) [Nostoc sp.]; 0.043 mM for reduced flavodoxin (mutant Y303F, pH 8.0, 25°C) [Nostoc sp.]
kcat: 2.5 s-1 for reduced flavodoxin (mutant Y303W, pH 8.0, 25°C) [Nostoc sp.]; 4 s-1 for reduced flavodoxin (mutant Y308F, pH 8.0, 25°C) [Pisum sativum]; 7 s-1 for reduced flavodoxin (mutant Y303F, pH 8.0, 25°C) [Nostoc sp.]; 8.3 s-1 for reduced flavodoxin (mutant Y308W, pH 8.0, 25°C) [Pisum sativum]; 23.3 s-1 for reduced flavodoxin (wild-type, pH 8.0, 25°C) [Nostoc sp.]; 30.6 s-1 for reduced flavodoxin (wild-type, pH 8.0, 25°C) [Pisum sativum]
kcat/KM: 170 mM-1 s-1 for reduced flavodoxin (mutant Y303F, pH 8.0, 25°C) [Nostoc sp.]; 200 mM-1 s-1 for reduced flavodoxin (mutant Y308F, pH 8.0, 25°C) [Pisum sativum]; 500 mM-1 s-1 for reduced flavodoxin (mutant Y308W, pH 8.0, 25°C) [Pisum sativum]; 700 mM-1 s-1 for reduced flavodoxin (wild-type, pH 8.0, 25°C) [Nostoc sp.]; 1800 mM-1 s-1 for reduced flavodoxin (wild-type, pH 8.0, 25°C) [Pisum sativum]
Localisation: chloroplast [Pisum sativum]
Source tissue: leaf [Pisum sativum]
Variants: Y303F (about 30% of the wild-type enzyme activity with ferredoxin, about 25% of the wild-type enzyme activity with flavodoxin) [Nostoc sp.]; Y303S (inactive. Mutation shifts the flavin reduction potential to less negative values, whereas semiquinone stabilization is severely hampered) [Nostoc sp.]; Y303W (almost inactive) [Nostoc sp.]; Y308F (about 20% of the wild-type enzyme activity with ferredoxin, about 11% of the wild-type enzyme activity with flavodoxin) [Pisum sativum]; Y308S (nearly inactive mutant with ferredoxin, about 25% of the wild-type enzyme activity with flavodoxin. Mutation shifts the flavin reduction potential to less negative values, whereas semiquinone stabilization is severely hampered) [Pisum sativum]; Y308W (about 5% of the wild-type enzyme activity with ferredoxin, no activity with flavodoxin) [Pisum sativum]
Subunits: the C-terminal tyrosine residue lowers the affinity for NADP(H) to levels compatible with steady-state turnover, contributes to the flavin semiquinone stabilization required for electron splitting, and modulates the rates of electron exchange with the protein partners [Pisum sativum, Nostoc sp.]
Names used: PETH [Pisum sativum, Nostoc sp.]

Jarrett, J.T.; Wan, J.T. Thermal inactivation of reduced ferredoxin (flavodoxin):NADP+ oxidoreductase from Escherichia coli (2002), FEBS Lett., 529, 237-242.
Organisms: Escherichia coli
Protein: enzyme catalyzes reactions of both EC 1.18.1.2 and EC 1.19.1.1
Substrates and products: reduced 2,6-dichlorophenolindophenol + NADP+ -> oxidized 2,6-dichlorophenolindophenol + NADPH + H+; reduced flavodoxin + NADP+ -> oxidized flavodoxin + NADPH + H+
Thermal stability: 37 °C (reduced FNR is subject to inactivation due to unfolding of the protein and dissociation of the FADH2 cofactor); 41 °C (melting temperature,reduced FNR in presence of dithiothreitol); 66 °C (melting temperature,oxidized FNR in presence of dithiothreitol)
Stability: binding of ferredoxin, FAD, flavodoxin, or riboflavin stabilizes the enzyme; FNR reduced in the presence of NADPH is slowly inactivated under all conditions. Reactivity towards flavodoxin is lost most rapidly (kinact of 0.031 per min) with less than 10% of the original activity remaining after 30 min, reactivity towards ferredoxin is not as rapidly affected (kinact of 0.0065 per min) with 80% of the original activity remaining after 30 min

Bittel, C.; Tabares, L.C.; Armesto, M.; Carrillo, N.; Cortez, N. The oxidant-responsive diaphorase of Rhodobacter capsulatus is a ferredoxin (flavodoxin)-NADP(H) reductase (2003), FEBS Lett., 553, 408-412.
Organisms: Rhodobacter capsulatus, Rhodobacter capsulatus 37b4
Protein: fpr (Q9L6V3) (enzyme catalyzes reactions of both EC 1.18.1.2 and EC 1.19.1.1) [Rhodobacter capsulatus]
Substrates and products: 2 ferricyanide + NADPH + H+ -> 2 ferrocyanide + NADP+ + H+ [Rhodobacter capsulatus, Rhodobacter capsulatus 37b4]; 2 ferricytochrome c + NADPH + H+ -> 2 ferrocytochrome c + NADP+ + H+ [Rhodobacter capsulatus]; enzyme additionally shows diaphorase activity which is induced by treatment with methyl viologen [Rhodobacter capsulatus, Rhodobacter capsulatus 37b4]
Cofactors: FAD [Rhodobacter capsulatus]
Activators (+): flavodoxin (cytochrome c reductase activity of FPR is stimulated three times by the addition of flavodoxin) [Rhodobacter capsulatus]
KM: 0.009 mM for ferricytochrome c (presence of flavodoxin, pH 8.0, temperature not specified in the publication) [Rhodobacter capsulatus]; 0.08 mM for NADPH (substrate ferricyanide, pH 8.0, temperature not specified in the publication) [Rhodobacter capsulatus]
kcat: 0.25 s-1 for ferricytochrome c (presence of flavodoxin, pH 8.0, temperature not specified in the publication) [Rhodobacter capsulatus]; 7.2 s-1 for NADPH (substrate ferricyanide, pH 8.0, temperature not specified in the publication) [Rhodobacter capsulatus]
Subunits: monomer (1 * 30000, SDS-PAGE, 1 * 30138, calculated) [Rhodobacter capsulatus]
Molecular weight: 30000 Da (gel filtration) [Rhodobacter capsulatus]; 30138 Da [Rhodobacter capsulatus]
Cloning: expression in Escherichia coli [Rhodobacter capsulatus]

Crain, A.V.; Broderick, J.B. Flavodoxin cofactor binding induces structural changes that are required for protein-protein interactions with NADP(+) oxidoreductase and pyruvate formate-lyase activating enzyme (2013), Biochim. Biophys. Acta, 1834, 2512-2519.
Organisms: Escherichia coli, Escherichia coli B / ATCC 11303
Substrates and products: substrate flavodoxin is more structured when the FMN cofactor is bound. Holo-flavodoxin is capable of associating with NADP+-dependent flavodoxin oxidoreductase, whereas there is no detectable interaction between apo-flavodoxin and the protein [Escherichia coli, Escherichia coli B / ATCC 11303]

Perez-Dorado, I.; Bortolotti, A.; Cortez, N.; Hermoso, J.A. Crystallization of a flavodoxin involved in nitrogen fixation in Rhodobacter capsulatus (2008), Acta Crystallogr. Sect. F, 64, 375-377.
Organisms: Rhodobacter capsulatus, Rhodobacter capsulatus ATCC BAA-309
Protein: fpr (D5ATP7) [Rhodobacter capsulatus, Rhodobacter capsulatus ATCC BAA-309]
Crystal structure: to 2.17 A resolution, tetragonal space group P41212, with unit-cell parameters a = b = 66.49, c = 121.32 A [Rhodobacter capsulatus]
Cloning: expression in Escherichia coli [Rhodobacter capsulatus]
Names used: FPR [Rhodobacter capsulatus]

Skramo, S.; Hersleth, H.P.; Hammerstad, M.; Andersson, K.K.; Rohr, A.K. Cloning, expression, purification, crystallization and preliminary X-ray diffraction analysis of a ferredoxin/flavodoxin-NADP(H) oxidoreductase (Bc0385) from Bacillus cereus (2014), Acta Crystallogr. Sect. F, 70, 777-780.
Organisms: Bacillus cereus, Bacillus cereus DSM 31
Protein: BC_0385 (Q81IK1) (enzyme catalyzes reactions of both EC 1.18.1.2 and EC 1.19.1.1) [Bacillus cereus, Bacillus cereus DSM 31]
Subunits: dimer (2 * 38700, calculated and SDS-PAGE) [Bacillus cereus]
Molecular weight: 38700 Da [Bacillus cereus]; 80000-110000 Da (SDS-PAGE) [Bacillus cereus]
Crystal structure: structure to 2.5 A resolution, orthorhombic space group P21212, with unit-cell parameters a = 57.2, b = 164.3, c = 95.0 A, containing two protein molecules in the asymmetric unit [Bacillus cereus]
Cloning: expression in Escherichia coli [Bacillus cereus]
Names used: Bc_0385 [Bacillus cereus]; ferredoxin/flavodoxin-NADP(H) oxidoreductase [Bacillus cereus]

Bianchi, V.; Eliasson, R.; Fontecave, M.; Mulliez, E.; Hoover, D.M.; Matthews, R.G.; Reichard, P. Flavodoxin is required for the activation of the anaerobic ribonucleotide reductase (1993), Biochem. Biophys. Res. Commun., 197, 792-797.
Organisms: Escherichia coli
Protein: fpr (P28861)
Substrates and products: reduced flavodoxin + NADP+ -> oxidized flavodoxin + NADPH + H+
Function: physiological function (flavodoxin, flavodoxin reductase and NADPH function during the activation of the anaerobic ribonucleotide reductase)
Names used: FPR

Leadbeater, C.; McIver, L.; Campopiano, D.; Webster, S.; Baxter, R.; Kelly, S.; Price, N.; Lysek, D.; Noble, M.; Chapman, S.; Munro, A. Probing the NADPH-binding site of Escherichia coli flavodoxin oxidoreductase (2000), Biochem. J., 352, 257-266.
Organisms: Escherichia coli, Escherichia coli HMS174
Substrates and products: oxidized cytochrome c + NADH + H+ <=> reduced cytochrome c + NAD+ [Escherichia coli, Escherichia coli HMS174]; oxidized cytochrome c + NADPH + H+ <=> reduced cytochrome c + NADP+ [Escherichia coli, Escherichia coli HMS174]
Variants: R144A mutation in the proposed NADPH-binding site, mutant exhibits decreased NADPH-dependent cytochrome c reductase activity and increased Km for NADPH [Escherichia coli]; R174A mutation in the proposed NADPH-binding site, mutant exhibits decreased NADPH-dependent cytochrome c reductase activity and increased Km for NADPH [Escherichia coli]; R184A mutation in the proposed NADPH-binding site, mutant exhibits decreased NADPH-dependent cytochrome c reductase activity and increased Km for NADPH [Escherichia coli]
Crystal structure: molecular modelling indicates that movement of the C-terminal tryptophan (W248) is necessary to permit close approach of the nicotinamide ring of NADPH to the flavin. Residues R174 and R184 are located close to the adenosine ribose 2'-phosphate group, and R144 is likely to interact with the nicotinamide ribose 5'-phosphate group [Escherichia coli]
KM (mM): 0.0017 NADH mutant R184A, pH 7.5, 30°C [Escherichia coli]; 0.002 NADH wild-type, pH 7.5, 30°C [Escherichia coli]; 0.0039 NADPH wild-type, pH 7.5, 30°C [Escherichia coli]; 0.0051 NADH mutant R144A, pH 7.5, 30°C [Escherichia coli]; 0.0053 NADPH mutant R144A, pH 7.5, 30°C [Escherichia coli]; 0.0099 NADH mutant R174A, pH 7.5, 30°C [Escherichia coli]; 0.0202 NADPH mutant R174A, pH 7.5, 30°C [Escherichia coli]; 0.0544 NADPH mutant R184A, pH 7.5, 30°C [Escherichia coli]
kcat (1/s): 0.23 NADH mutant R144A, pH 7.5, 30°C [Escherichia coli]; 0.55 NADH wild-type, pH 7.5, 30°C [Escherichia coli]; 0.71 NADH mutant R174A, pH 7.5, 30°C [Escherichia coli]; 0.84 NADH mutant R184A, pH 7.5, 30°C [Escherichia coli]; 2.2 NADPH mutant R174A, pH 7.5, 30°C [Escherichia coli]; 4.03 NADPH mutant R144A, pH 7.5, 30°C [Escherichia coli]; 5.1 NADPH mutant R184A, pH 7.5, 30°C [Escherichia coli]; 5.65 NADPH wild-type, pH 7.5, 30°C [Escherichia coli]
kcat/KM (1/mM/s): 93 NADPH mutant R184A, pH 7.5, 30°C [Escherichia coli]; 108 NADPH mutant R174A, pH 7.5, 30°C [Escherichia coli]; 270 NADH wild-type, pH 7.5, 30°C [Escherichia coli]; 445 NADH mutant R144A, pH 7.5, 30°C [Escherichia coli]; 506 NADH mutant R184A, pH 7.5, 30°C [Escherichia coli]; 715 NADH mutant R174A, pH 7.5, 30°C [Escherichia coli]; 762 NADPH mutant R144A, pH 7.5, 30°C [Escherichia coli]; 1448 NADPH wild-type, pH 7.5, 30°C [Escherichia coli]

Bortolotti, A.; Perez-Dorado, I.; Goni, G.; Medina, M.; Hermoso, J.A.; Carrillo, N.; Cortez, N. Coenzyme binding and hydride transfer in Rhodobacter capsulatus ferredoxin/flavodoxin NADP(H) oxidoreductase (2009), Biochim. Biophys. Acta, 1794, 199-210.
Organisms: Rhodobacter capsulatus
Protein: fpr (Q9L6V3) (enzyme catalyzes reactions of both EC 1.18.1.2 and EC 1.19.1.1)
Cofactors: NADP+ Kd value 0.222 mM, coenzyme docking occurrs through the 2'-P-AMP moiety
Crystal structure: in complex with 2'-phospho-AMP and NADP+. In the complexes obtained, the nucleotides bind exclusively through the adenosine moiety. The adenosine moiety binds into a cavity formed by residues of conserved segments, i.e residues 128 to 130, residues 158 to 163, residues 193 to 205, and residues 233 to 240. The adenosine binding site is essentially formed by residues R158, R195 and R203, which stabilise the nucleotide
Cloning: expression in Escherichia coli

Bortolotti, A.; Sanchez-Azqueta, A.; Maya, C.M.; Velazquez-Campoy, A.; Hermoso, J.A.; Medina, M.; Cortez, N. The C-terminal extension of bacterial flavodoxin-reductases: involvement in the hydride transfer mechanism from the coenzyme (2014), Biochim. Biophys. Acta, 1837, 33-43.
Organisms: Rhodobacter capsulatus
Protein: fpr (Q9L6V3) (enzyme catalyzes reactions of both EC 1.18.1.2 and EC 1.19.1.1)
Substrates and products: 2 ferricyanide + NADPH -> 2 ferrocyanide + NADP+ + H+; 2,6-dichlorophenolindophenol + NADPH -> reduced 2,6-dichlorophenolindophenol + NADP+
KM: 0.009 mM for NADPH (mutant Del267-272, substrate 2,6-dichlorophenolindophenol, pH 7.2, 25°C); 0.02 mM for NADPH (mutant Del267-272, substrate ferricyanide, pH 7.2, 25°C); 0.032 mM for NADPH (mutant A266Y, substrate ferricyanide, pH 7.2, 25°C); 0.039 mM for NADPH (mutant A266Y/Del267-272, substrate 2,6-dichlorophenolindophenol, pH 7.2, 25°C); 0.043 mM for NADPH (mutant A266Y, substrate 2,6-dichlorophenolindophenol, pH 7.2, 25°C); 0.043 mM for NADPH (mutant A266Y/Del267-272, substrate ferricyanide, pH 7.2, 25°C); 0.085 mM for NADPH (wild-type, substrate 2,6-dichlorophenolindophenol, pH 7.2, 25°C); 0.093 mM for NADPH (wild-type, substrate ferricyanide, pH 7.2, 25°C)
kcat: 1 s-1 for NADPH (mutant Del267-272, substrate 2,6-dichlorophenolindophenol, pH 7.2, 25°C); 7 s-1 for NADPH (mutant A266Y, substrate 2,6-dichlorophenolindophenol, pH 7.2, 25°C); 8 s-1 for NADPH (mutant Del267-272, substrate ferricyanide, pH 7.2, 25°C); 12 s-1 for NADPH (mutant A266Y/Del267-272, substrate ferricyanide, pH 7.2, 25°C); 20 s-1 for NADPH (wild-type, substrate 2,6-dichlorophenolindophenol, pH 7.2, 25°C); 68 s-1 for NADPH (mutant A266Y, substrate ferricyanide, pH 7.2, 25°C); 222 s-1 for NADPH (wild-type, substrate ferricyanide, pH 7.2, 25°C)
Variants: A266Y (mutant does not allow formation of active charge-transfer complexes, probably due to restraints of C-terminus pliability. Mutant displays higher affinity for NADP+ than wild-type); A266y/Del267-272 (deletion/mutation emulates the structure present in plastidic versions of the protein. It does not modify the general geometry of FAD itself, but increases exposure of the flavin to the solvent, prevents a productive geometry of FAD:NADP(H) complex and decreases the protein thermal stability. Mutant displays higher affinity for NADP+ than wild-type); Del267-272 (deletion emulates the structure present in plastidic versions of the protein, mutant displays higher affinity for NADP+ than wild-type)

Saen-Oon, S.; Cabeza De Vaca, I.; Masone, D.; Medina, M.; Guallar, V. A theoretical multiscale treatment of protein-protein electron transfer: The ferredoxin/ferredoxin-NADP+ reductase and flavodoxin/ferredoxin-NADP+ reductase systems (2015), Biochim. Biophys. Acta, 1847, 1530-1538.
Organisms: Nostoc sp., Nostoc sp. ATCC 29151
Protein: petH (P21890) (enzyme catalyzes reactions of both EC 1.18.1.2 and EC 1.19.1.1) [Nostoc sp., Nostoc sp. ATCC 29151]
Crystal structure: a multiscale modelling approach for analysis of the electron transfer process in complexes of the enzyme with both ferredoxin and flavodoxin, reactions of EC 1.19.1.1 and EC1.18.1.2, respectively. The electron transfer in FNR/ferredoxin proceedes through a bridge-mediated mechanism in a dominant protein-protein complex, where transfer of the electron is facilitated by ferredoxin loop-residues 40-49. In FNR/flavodoxin, a direct transfer between redox cofactors is observed and less complex specificity than in ferredoxin [Nostoc sp.]

Bonants, P.J.; Mller, F.; Vervoort, J.; Edmondson, D.E. A 31Pnuclear-magneticresonance study of NADPH-cytochrome-P-450 reductase and of the Azotobacter flavodoxin/ferredoxin-NADP+ reductase complex (1990), Eur. J. Biochem., 190, 531-537.
Organisms: Spinacia oleracea
Protein: PETH (P00455) (enzyme catalyzes reactions of both EC 1.18.1.2 and EC 1.19.1.1)
Crystal structure: no perturbation of the 31P-NMR resonances assigned to the FAD moiety of FNR or the FMN and phosphodiester moieties of Azotobacter flavodoxin are observed on complexation of Azotobacter flavodoxin and Spinacia oleracea FNR. Reduction of FMN to its semiquinone form results in extensive line-broadening of the FMN resonance. The FAD resonances of the FNR-flavodoxin complex are unaffected by FMN semiquinone formation. The distance from the FMN phosphate to the flavin ring is altered on binding the flavodoxin to FNR
Names used: FNR

Medina, M.; Gomez-Moreno, C.; Tollin, G. Effects of chemical modification of Anabaena flavodoxin and ferredoxin-NADP+ reductase on the kinetics of interprotein electron transfer reactions (1992), Eur. J. Biochem., 210, 577-583.
Organisms: Nostoc sp., Nostoc sp. ATCC 29151
Protein: petH (P21890) [Nostoc sp., Nostoc sp. ATCC 29151]
Substrates and products: no changes are found in the kinetics of reduction of the FMN cofactor of flavodoxin modified by glycine ethyl ester as compared with the native protein. The observed rate constants for reoxidation of ferredoxin by FNR (reaction of EC 1.18.1.2) are about 100fold decreased when phenylglyoxal-modified FNR is used. When phenylglyoxal-modified FNR is used to reduce flavodoxin, similar inhibitory effects are observed. In this case, the limiting first-order rate constant for flavodoxin semiquinone formation via intracomplex electron transfer is approximately 12fold smaller than that obtained for the native FNR. Ionic strength effects are diminished. Complex formation can still occur between modified FNR and native flavodoxin, and between native FNR and modified flavodoxin, but the geometry of these complexes is altered so as to decrease the effectiveness of interprotein electron transfer [Nostoc sp., Nostoc sp. ATCC 29151]; reduced flavodoxin + NADP+ -> oxidized flavodoxin + NADPH + H+ [Nostoc sp., Nostoc sp. ATCC 29151]
Cofactors: FAD (reduction of the FAD moiety of phenylglyoxal-modified FNR by laser-generated 5-deazariboflavin semiquinone occurs with a second-order rate constant 2.5fold smaller than that obtained for reduction of native FNR) [Nostoc sp.]

McIver, L.; Leadbeater, C.; Campopiano, D.J.; Baxter, R.L.; Daff, S.N.; Chapman, S.K.; Munro, A.W. Characterisation of flavodoxin NADP+ oxidoreductase and flavodoxin; key components of electron transfer in Escherichia coli (1998), Eur. J. Biochem., 257, 577-585.
Organisms: Escherichia coli, Escherichia coli HMS174
Substrates and products: 2 ferricyanide + NADPH -> 2 ferrocyanide + NADP+ + H+ [Escherichia coli, Escherichia coli HMS174]; 2 ferricytochrome c2 + NADPH -> 2 ferrocytochrome c2 + NADP+ + H+ [Escherichia coli, Escherichia coli HMS174]; the electron-transfer route is NADPH to FLDR to flavodoxin. The midpoint reduction potentials of the oxidized/semiquinone and semiquinone/hydroquinone couples of FLDR are 2308 mV and 2268 mV, respectively. Binding of 2'-adenosine monophosphate increases the midpoint reduction potentials for both FLDR couples [Escherichia coli, Escherichia coli HMS174]; reduced flavodoxin + NADP+ -> oxidized flavodoxin + NADPH + H+ [Escherichia coli, Escherichia coli HMS174]
Cofactors: FAD (oxidized FLDR has flavin absorbance maxima at 456 nm and 400 nm, with a shoulder on the longer wavelength band at 483 nm) [Escherichia coli]
KM: 0.0039 mM for NADPH (pH 7.5, 30°C) [Escherichia coli]; 0.0068 mM for reduced flavodoxin (pH 7.5, 30°C) [Escherichia coli]; 0.0176 mM for ferricytochrome c2 (pH 7.5, 30°C) [Escherichia coli]; 0.0236 mM for ferricyanide (pH 7.5, 30°C) [Escherichia coli]
kcat: 2.35 s-1 for ferricytochrome c2 (pH 7.5, 30°C) [Escherichia coli]; 26.8 s-1 for ferricyanide (pH 7.5, 30°C) [Escherichia coli]
Subunits: monomer (1 * 27620, calculated, 1 * 27 648, electrospray mass spectroscopy) [Escherichia coli]
Molecular weight: 27648 Da [Escherichia coli]
pI: 4.8 (isoelectric focusing) [Escherichia coli]; 6.2 (calculated) [Escherichia coli]
Cloning: expression in Escherichia coli [Escherichia coli]
Purification: recpmbinant protein. FLDR is bright yellow in its oxidized form and it is converted to a neutral blue semiquinone by the addition of one reducing equivalent [Escherichia coli]
Names used: FLDR [Escherichia coli]

Bianchi, V.; Haggard-Ljungquist, E.; Pontis, E.; Reichard, P. Interruption of the ferredoxin (flavodoxin) NADP+ oxidoreductase gene of Escherichia coli does not affect anaerobic growth but increases sensitivity to paraquat (1995), J. Bacteriol., 177, 4528-4531.
Organisms: Escherichia coli
Protein: fpr (P28861) (enzyme catalyzes reactions of both EC 1.18.1.2 and EC 1.19.1.1)
Function: physiological function (insertion mutants lacking a functional enzyme do not require methionine and grow well anaerobically, but they show increased sensitivity to paraquat)

Krapp, A.R.; Rodriguez, R.E.; Poli, H.O.; Paladini, D.H.; Palatnik, J.F.; Carrillo, N. The flavoenzyme ferredoxin (flavodoxin)-NADP(H) reductase modulates NADP(H) homeostasis during the soxRS response of Escherichia coli (2002), J. Bacteriol., 184, 1474-1480.
Organisms: Escherichia coli
Protein: fpr (P28861) (enzyme catalyzes reactions of both EC 1.18.1.2 and EC 1.19.1.1)
Function: physiological function Escherichia coli cells deficient in the soxRS-induced ferredoxin (flavodoxin)-NADP(H) reductase FPR, display abnormal sensitivity to methyl viologen. Neither bacteriostatic effects nor inactivation of oxidant-sensitive hydrolyases can be detected in mutant cells exposed to methyl viologen. FPR inactivation does not affect the methyl viologen-driven soxRS response, FPR overexpression leads to enhanced stimulation of the regulon, with concomitant oxidation of the NADPH pool. Accumulation of a site-directed FPR mutant that uses NAD(H) instead of NADP(H) has no effect on soxRS induction and fails to protect FPR deficient cells from methyl viologen toxicity Escherichia coli
Variants: Y308S mutant uses NAD(H) instead of NADP(H), expression of the mutant has no effect on soxRS induction and fails to protect FPR deficient cells from methyl viologen toxicity

Seo, D.; Naito, H.; Nishimura, E.; Sakurai, T. Replacement of Tyr50 stacked on the si-face of the isoalloxazine ring of the flavin adenine dinucleotide prosthetic group modulates Bacillus subtilis ferredoxin-NADP+ oxidoreductase activity toward NADPH (2015), Photosynth. Res., 125, 321-328.
Organisms: Bacillus subtilis, Bacillus subtilis 168
Protein: yumC (O05268) (enzyme catalyzes reactions of both EC 1.18.1.2 and EC 1.19.1.1) [Bacillus subtilis, Bacillus subtilis 168]
Cofactors: FAD [Bacillus subtilis]
Variants: Y50G mutation results in a blue shift of the FAD transition bands, with enhancement of fluorescence emission. Mutant displays decreased thermal stability [Bacillus subtilis]; Y50S mutation results in a blue shift of the FAD transition bands, with enhancement of fluorescence emission. Mutant displays decreased thermal stability [Bacillus subtilis]; Y50W mutation results in a blue shift of the FAD transition bands, with quenching of fluorescence emission. Mutant displays decreased thermal stability [Bacillus subtilis]
Subunits: x * 40000, SDS-PAGE [Bacillus subtilis]
Molecular weight: 40000 x * 40000, SDS-PAGE [Bacillus subtilis]
Names used: YumC [Bacillus subtilis]